HES2 (Homo sapiens): relations recorded in Comparative Toxicogenomics Database
This database curates links between chemicals and genes. Its gene-to-gene pairs are inferred by rule, often only because both genes are linked to the same chemical, so the cited papers may not show a direct effect.

HES2 has its expression controlled by NOG [PMID 27188386]; PPARA [PMID 19710929]; TGFB1 [PMID 30165855].
HES2 is affected by 1,1,1-Trichloro-2-(o-chlorophenyl)-2-(p-chlorophenyl)ethane [PMID 19371625]; 17alpha-ethynylestradiol [PMID 18936297]; 17beta-estradiol [PMID 23019147, 30165855]; CGP 52608 [PMID 28238834]; Lactic Acid [PMID 30851411]; N(alpha)-methyl-L-tryptophan [PMID 31054353]; N-Nitrosopyrrolidine [PMID 32234424]; O-methyleugenol [PMID 32234424]; aflatoxin B1 [PMID 22100608, 32234424]; aldehyde [PMID 25014914]; benzo[a]pyrene [PMID 21871943, 27901495, 32234424]; beta-naphthoflavone [PMID 32858204]; bis(2-chloroethyl) sulfide [PMID 25102026]; bis(2-ethylhexyl) phthalate [PMID 31163220]; bisphenol A [PMID 19371625, 20170705, 23019147, 30816183, 32528016, 34947998]; butanal [PMID 26079696]; calcitriol [PMID 21592394, 26485663]; chloropicrin [PMID 26352163, 28476498]; cisplatin [PMID 27392435]; diethylstilbestrol [PMID 19371625]; disodium selenite [PMID 18175754]; dorsomorphin [PMID 27188386]; genistein [PMID 19371625, 23019147, 26865667]; panobinostat [PMID 26272509, 27188386]; pentanal [PMID 26079696].
HES2 is affected by pirinixic acid [PMID 19710929]; propanal [PMID 26079696]; rotenone [PMID 29955902]; silicon dioxide [PMID 25895662]; sodium arsenite [PMID 34032870]; sulforaphane [PMID 31838189]; testosterone [PMID 21592394]; trichostatin A [PMID 24935251]; valproic acid [PMID 24935251]; zearalenone [PMID 19371625]; zoledronic acid [PMID 24714768].
HES2 is in a complex with RORA.